# TUMOR SUPPRESSOR
Organism: Homo sapiens
Source: DGIdb, category

Members (226):
1. ABL1, ACTB, ACTL6A, ACTR5, ACTR8, ADARB1, AKT2, ATM, BAK1, BAP1, BARD1, BAX, BCR, BEX2, BIRC2, BIRC3, BIRC7, BIRC8, BMAL1, BOP1, BRCA1, BRD8, BTG4, BTRC, CABLES1, CABLES2, CCNDBP1, CCNF, CCNG2, CCNL1, CCNL2, CDK12, CDK13, CDK14, CDK15, CDK16, CDK17, CDK18, CDK19, CDK20, CDK4, CDK5, CDK6, CDK7, CDK8, CDK9, CDKL1, CDKL2, CDKL3, CDKL4
2. CDKL5, CDKN1A, CDKN1B, CDKN2A, CDKN3, CEBPA, CGREF1, CGRRF1, COPS5, CSNK2A1, CSNK2A3, CTBP1, DAB2IP, DDIAS, DDIT3, DMAP1, DR1, DTL, E2F2, E4F1, EIF4G2, EP400, EPC1, EPC2, ESX1, EVI2B, FAP, FGF2, FIGNL1, FOXE3, FOXM1, FOXO4, FZD9, GADD45A, GADD45B, GADD45G, GAS2, GPER1, GRK5, HBP1, HEPACAM, HIPK2, HRAS, HSP90AB1, HSPA8, IFNW1, ING3, ING4, ING5, INHA
3. INO80, INO80B, INO80C, INO80D, INO80E, INSM1, IRF1, ITGB1, JADE1, JADE2, JADE3, JUN, JUNB, JUND, KAT14, KAT2A, KAT2B, KAT5, KAT7, KIF20B, L3MBTL1, LEP, LIN9, MADD, MAP2K6, MAPK12, MASTL, MBIP, MBTD1, MCRS1, MDM2, MDM4, MEAF6, MECOM, MNT, MOK, MORF4L1, MORF4L2, MRFAP1L2, MRGBP, MX2, MYOG, NANOS3, NBN, NF2, NFRKB, NOP53, NUP214, NUPR2, PCLAF
4. PER2, PES1, PHACTR4, PIN1, PKD1, PKD2, PLAGL1, PLK1, PNPT1, POU4F1, PPM1A, PPM1G, PPP1R15A, PPP1R9B, PPP2R3B, PRCC, PRDM11, PRKACA, PRNP, PRR11, PTPRC, PUM1, RACK1, RAD51D, RB1, RHEB, RNF112, RPRM, RUVBL1, RUVBL2, SFN, SGF29, SGSM3, SIRT2, SKIL, SKP2, SMIM22, SON, STAT3, STK11, TADA2A, TADA3, TARDBP, TBRG1, TBRG4, TFDP2, TFPT, TGFBR1, TP53, TP53INP1
5. TP73, TRIM36, TRNP1, TRRAP, TSC1, TSC2, TSG101, TXLNG, UBA3, UCHL5, UHMK1, UHRF2, USP16, VASH1, VPS72, WDR12, WDR5, XIAP, YEATS2, YEATS4, YY1, YY1AP1, ZBTB49, ZNF268, ZNF703, ZZZ3